MNXR200768: fatty acid kinase

Reaction: a fatty acyl phosphate (MNXM1135413) + ADP (MNXM40333) = a fatty acid (MNXM1371144) + ATP (MNXM3)
Not balanced or not checked.
EC numbers: 2.7.2.18 (fatty acid kinase)

The same reaction in each source database:
- Rhea 60168: a fatty acid + ATP = a fatty acyl phosphate + ADP
